Organism: Saccharomyces cerevisiae S288C
Location: Mitochondrion inner membrane; Multi-pass membrane protein
General function: Involved in binding
Specific function: Transport of phosphate groups from the cytosol to the mitochondrial matrix

Protein: Mitochondrial phosphate carrier protein 2 (PIC2, YER053C, UniProt P40035)